Metformin (part 2 of 4)
Rattus norvegicus, Comparative Toxicogenomics Database, MeSH D008687

- Metformin inhibits the reaction [Streptozocin results in increased expression of IL6 protein] (PMID 33639173)
- Metformin inhibits the reaction [Dehydroepiandrosterone results in increased expression of INS1 protein] (PMID 27634381)
- Metformin inhibits the reaction [[Dietary Fats co-treated with Fructose] results in increased secretion of INS1 protein] (PMID 30256492)
- Metformin inhibits the reaction [Fructose results in increased secretion of INS1 protein] (PMID 22627169)
- Metformin inhibits the reaction [Glucose results in increased secretion of INS1 protein] (PMID 35199402)
- Metformin inhibits the reaction [[Streptozocin co-treated with Coconut Oil co-treated with Cholesterol] results in increased expression of INS1 protein] (PMID 31877369)
- Metformin inhibits the reaction [Streptozocin results in decreased expression of INS1 protein] (PMID 35072544, 35414346)
- Metformin promotes the reaction [[Dietary Fats co-treated with Streptozocin co-treated with Ovalbumin] results in decreased expression of INSR mRNA] (PMID 36547818)
- Metformin promotes the reaction [[Dietary Fats co-treated with Streptozocin co-treated with Ovalbumin] results in decreased expression of INSR protein] (PMID 36547818)
- Metformin inhibits the reaction [Dehydroepiandrosterone results in decreased phosphorylation of IRS1 protein] (PMID 27634381)
- Metformin inhibits the reaction [Streptozocin results in increased expression of KEAP1 mRNA] (PMID 33639173)
- Metformin inhibits the reaction [Streptozocin results in increased expression of KEAP1 protein] (PMID 33639173)
- Metformin inhibits the reaction [[Streptozocin co-treated with Fructose] results in increased expression of LCN2 protein] (PMID 30551545)
- Metformin inhibits the reaction [Cadmium Chloride results in decreased expression of LDHAL1 mRNA] (PMID 38284084)
- Metformin inhibits the reaction [Cadmium Chloride results in increased secretion of LEP protein] (PMID 38284084)
- Metformin inhibits the reaction [Letrozole results in increased secretion of LHB protein] (PMID 32298659)
- Metformin inhibits the reaction [Blood Glucose results in increased lipidation of MAP1LC3B protein] (PMID 33021114)
- Metformin inhibits the reaction [Streptozocin results in increased phosphorylation of MAPK1 protein] (PMID 33639173)
- PRKAA1 gene mutant form inhibits the reaction [Metformin results in increased phosphorylation of MAPK1 protein] (PMID 16760380)
- Metformin inhibits the reaction [Streptozocin results in increased phosphorylation of MAPK3 protein] (PMID 33639173)
- PRKAA1 gene mutant form inhibits the reaction [Metformin results in increased phosphorylation of MAPK3 protein] (PMID 16760380)
- Metformin inhibits the reaction [Glucose results in increased phosphorylation of MAPK8 protein] (PMID 34801538)
- Metformin inhibits the reaction [Glucose results in decreased expression of MFN2 protein] (PMID 30144576)
- Metformin inhibits the reaction [[Desoxycorticosterone Acetate co-treated with Sodium Chloride, Dietary] results in decreased expression of MIR146A mRNA] (PMID 30290168)
- Metformin promotes the reaction [[Dietary Fats co-treated with Streptozocin] inhibits the reaction [Ovalbumin results in increased expression of MIR152 mRNA]] (PMID 36547818)
- Metformin inhibits the reaction [[Desoxycorticosterone Acetate co-treated with Sodium Chloride, Dietary] results in increased expression of MIR155 mRNA] (PMID 30290168)
- Metformin inhibits the reaction [[Desoxycorticosterone Acetate co-treated with Sodium Chloride, Dietary] results in decreased expression of MIR99B mRNA] (PMID 30290168)
- Metformin inhibits the reaction [Isoproterenol results in increased expression of MYD88 mRNA] (PMID 24842192)
- Metformin inhibits the reaction [Doxorubicin results in decreased expression of MYH6 mRNA] (PMID 22666520)
- Metformin inhibits the reaction [Doxorubicin results in increased expression of MYH7 mRNA] (PMID 22666520)
- Metformin inhibits the reaction [Streptozocin results in increased activity of NAGLU protein] (PMID 33639173)
- Metformin inhibits the reaction [Letrozole results in increased expression of NAMPT mRNA] (PMID 32298659)
- [Metformin co-treated with Dietary Fats co-treated with Sucrose] results in decreased expression of NFE2L2 protein (PMID 39986364)
- Metformin inhibits the reaction [[Dietary Fats co-treated with Sucrose] results in decreased expression of NFE2L2 mRNA] (PMID 39986364)
- Metformin inhibits the reaction [[Streptozocin co-treated with Dietary Fats] results in decreased expression of NFE2L2 protein] (PMID 36999408)
- Metformin inhibits the reaction [Streptozocin results in decreased expression of NFE2L2 protein] (PMID 33639173)
- Metformin inhibits the reaction [[Dietary Fats co-treated with Streptozocin] results in increased expression of NFKB1 mRNA] (PMID 31100278)
- Metformin inhibits the reaction [[Streptozocin co-treated with Dietary Fats] results in increased expression of NFKB1 protein] (PMID 36999408)
- Metformin inhibits the reaction [[Dietary Fats co-treated with Sucrose] results in increased expression of NOS2 mRNA] (PMID 39986364)
- Metformin inhibits the reaction [Palmitic Acid results in increased expression of NOS2 mRNA] (PMID 25108154)
- Metformin inhibits the reaction [Streptozocin results in increased activity of NOS2 protein] (PMID 33639173)
- Metformin inhibits the reaction [Fructose results in decreased phosphorylation of NOS3 protein] (PMID 25108154)
- Metformin inhibits the reaction [Palmitic Acid inhibits the reaction [Acetylcholine results in increased phosphorylation of NOS3 protein]] (PMID 25108154)
- Metformin inhibits the reaction [[Streptozocin co-treated with Dietary Fats] results in increased expression of NOX4 protein] (PMID 35085591)
- Metformin inhibits the reaction [[Streptozocin co-treated with Fructose] results in decreased expression of NPHS1 mRNA] (PMID 30551545)
- Metformin inhibits the reaction [Glucose results in increased expression of NPPA protein] (PMID 30144576)
- [Metformin co-treated with Dietary Fats co-treated with Sucrose] results in decreased expression of NQO1 mRNA (PMID 39986364)
- Metformin inhibits the reaction [Doxorubicin results in decreased expression of NQO1 mRNA] (PMID 22666520)
- Metformin inhibits the reaction [Streptozocin results in decreased expression of NQO1 mRNA] (PMID 21457706, 33639173)
- Metformin inhibits the reaction [Streptozocin results in decreased expression of NQO1 protein] (PMID 33639173)
- Metformin inhibits the reaction [[Dietary Fats co-treated with Sucrose] results in increased expression of NR1H3 protein] (PMID 39746502)
- Metformin inhibits the reaction [Oleic Acid results in increased expression of NR1H3 protein] (PMID 39746502)
- Metformin promotes the reaction [Phenobarbital results in increased activity of NR1I3 protein] (PMID 20686344)
- Metformin inhibits the reaction [Streptozocin results in increased expression of NTRK2 mRNA] (PMID 35414346)
- Metformin inhibits the reaction [[Streptozocin co-treated with Fructose] results in increased expression of and results in increased secretion of OGA protein] (PMID 30551545)
- Metformin affects the reaction [Dehydroepiandrosterone results in increased expression of OLR1 protein] (PMID 27634381)
- Metformin inhibits the reaction [Dehydroepiandrosterone results in increased expression of OLR1 mRNA] (PMID 27634381)
- Metformin inhibits the reaction [Glucose results in decreased expression of OPA1 protein] (PMID 30144576)
- Metformin inhibits the reaction [Glucose results in increased expression of P4HB protein] (PMID 34801538)
- Metformin inhibits the reaction [Dietary Fats results in increased expression of and results in increased cleavage of PARP1 protein] (PMID 27551045)
- Metformin inhibits the reaction [Glucose results in increased expression of PKLR mRNA] (PMID 31974165)
- Metformin inhibits the reaction [[Dietary Fats co-treated with Sucrose] results in increased expression of PLIN2 protein] (PMID 39746502)
- Metformin inhibits the reaction [Oleic Acid results in increased expression of PLIN2 protein] (PMID 39746502)
- Metformin inhibits the reaction [[Dietary Fats co-treated with Fructose] results in decreased expression of PPARG protein] (PMID 30256492)
- Metformin inhibits the reaction [Palmitic Acid results in decreased expression of PPARG mRNA] (PMID 25108154)
- 2-morpholin-4-yl-6-thianthren-1-yl-pyran-4-one inhibits the reaction [Metformin results in increased phosphorylation of and results in increased activity of PRKAA1 protein] (PMID 21186350)
- Metformin results in increased phosphorylation of and results in increased activity of PRKAA1 protein (PMID 21186350)
- PRKAA1 gene mutant form inhibits the reaction [Metformin results in decreased secretion of Progesterone] (PMID 16760380)
- PRKAA1 gene mutant form inhibits the reaction [Metformin results in increased phosphorylation of PRKAA1 protein] (PMID 16760380, 16760380)
- 2-morpholin-4-yl-6-thianthren-1-yl-pyran-4-one inhibits the reaction [Metformin results in increased phosphorylation of and results in increased activity of PRKAA2 protein] (PMID 21186350)
- Metformin results in increased phosphorylation of and results in increased activity of PRKAA2 protein (PMID 21186350)
- Metformin inhibits the reaction [Testosterone results in decreased expression of PTEN mRNA] (PMID 26492952)
- Metformin inhibits the reaction [Dietary Fats results in increased expression of PTGS2 protein] (PMID 27551045)
- Metformin inhibits the reaction [[Dietary Fats co-treated with Streptozocin] results in increased secretion of RBP4 protein] (PMID 19080170)
- dorsomorphin inhibits the reaction [Metformin inhibits the reaction [Palmitic Acid results in increased phosphorylation of RELA protein]] (PMID 25108154)
- Metformin inhibits the reaction [Dehydroepiandrosterone affects the localization of RELA protein] (PMID 27634381)
- Metformin inhibits the reaction [Fructose results in increased phosphorylation of RELA protein] (PMID 25108154)
- Metformin inhibits the reaction [Palmitic Acid results in increased phosphorylation of RELA protein] (PMID 25108154)
- Niacinamide inhibits the reaction [Metformin inhibits the reaction [Palmitic Acid results in increased phosphorylation of RELA protein]] (PMID 25108154)
- Metformin inhibits the reaction [Fructose results in increased expression of RETN protein] (PMID 25108154)
- Metformin inhibits the reaction [Letrozole results in increased expression of RETN mRNA] (PMID 32298659)
- Trientine inhibits the reaction [Metformin results in decreased phosphorylation of RPS6 protein] (PMID 22492524)
- Metformin inhibits the reaction [Glucose results in increased expression of RTN3 protein] (PMID 34801538)
- Metformin inhibits the reaction [[Dietary Fats co-treated with Sucrose] results in increased expression of SCD protein] (PMID 39746502)
- Metformin inhibits the reaction [Oleic Acid results in increased expression of SCD protein] (PMID 39746502)
- Metformin inhibits the reaction [Glucose results in increased expression of SEC62 protein] (PMID 34801538)
- Metformin inhibits the reaction [Dexamethasone results in increased expression of SELENOP mRNA] (PMID 19576170)
- Metformin inhibits the reaction [Dexamethasone results in increased secretion of SELENOP protein] (PMID 19576170)
- Metformin inhibits the reaction [Glucose results in increased expression of SELENOP mRNA] (PMID 19576170)
- Metformin inhibits the reaction [Glucose results in increased secretion of SELENOP protein] (PMID 19576170)
- Metformin promotes the reaction [[Dietary Fats co-treated with Streptozocin] inhibits the reaction [Ovalbumin results in increased expression of SELP protein]] (PMID 36547818)
- Metformin inhibits the reaction [Dexamethasone results in increased expression of SEPHS2 mRNA] (PMID 19576170)
- Metformin inhibits the reaction [[Dietary Fats co-treated with Sucrose] results in increased expression of SERPINE1 mRNA] (PMID 39986364)
- Metformin inhibits the reaction [Fructose results in increased expression of SERPINE1 protein] (PMID 25108154)
- Metformin inhibits the reaction [[Dietary Fats co-treated with Sucrose] results in decreased expression of and results in decreased activity of SIRT1 protein] (PMID 39746502)
- Metformin inhibits the reaction [[Dietary Fats co-treated with Sucrose] results in decreased expression of SIRT1 mRNA] (PMID 39986364)
- Metformin inhibits the reaction [[Dietary Fats co-treated with Sucrose] results in decreased expression of SIRT1 protein] (PMID 39986364)
- Metformin inhibits the reaction [Fructose results in decreased expression of SIRT1 protein] (PMID 25108154)
- Metformin inhibits the reaction [Oleic Acid results in decreased expression of SIRT1 protein] (PMID 39746502)
- Metformin promotes the reaction [Arsenic Trioxide results in increased expression of SIRT1 protein] (PMID 31332900)
- [Niacinamide results in decreased activity of SIRT1 protein] which results in decreased susceptibility to Metformin (PMID 25108154)
- [Arsenic Trioxide co-treated with Metformin] results in increased expression of SIRT3 protein (PMID 30385301)
- Metformin inhibits the reaction [Cisplatin results in decreased expression of SIRT3 mRNA] (PMID 36800006)
- Metformin inhibits the reaction [Cisplatin results in decreased expression of SIRT3 protein] (PMID 36800006)
- SLC22A2 protein results in increased transport of Metformin (PMID 18230276)
- [1-Methyl-4-phenylpyridinium results in decreased activity of [SLC22A3 protein co-treated with SLC47A1 protein]] which results in decreased transport of Metformin (PMID 23562376)
- SLC22A3 protein results in increased uptake of Metformin (PMID 23562376)
- Metformin inhibits the reaction [Cadmium Chloride results in decreased expression of SLC2A2 mRNA] (PMID 38284084)
- Metformin inhibits the reaction [Cisplatin affects the localization of SLC2A4 protein] (PMID 36800006)
- Metformin inhibits the reaction [[Dietary Fats co-treated with Fructose] results in decreased expression of SLC2A4 protein] (PMID 30256492)
- Metformin inhibits the reaction [[Dietary Fats co-treated with Streptozocin] results in decreased expression of SLC2A4 protein] (PMID 19080170)
- Metformin inhibits the reaction [Letrozole results in decreased expression of SLC2A4 mRNA] (PMID 32298659)
- SLC47A1 protein results in increased secretion of Metformin (PMID 23562376)
- Metformin inhibits the reaction [[Streptozocin co-treated with Dietary Fats] results in decreased expression of SOD1 protein] (PMID 35085591, 36999408)
- Metformin inhibits the reaction [Blood Glucose results in decreased expression of SQSTM1 protein] (PMID 33021114)
- Metformin inhibits the reaction [[Dietary Fats co-treated with Streptozocin] results in increased expression of SREBF1 mRNA] (PMID 31100278)
- Metformin inhibits the reaction [[Dietary Fats co-treated with Streptozocin] results in increased expression of SREBF1 protein] (PMID 31100278)
- Metformin inhibits the reaction [[Dietary Fats co-treated with Sucrose] results in increased expression of SREBF1 protein] (PMID 39746502)
- Metformin inhibits the reaction [Oleic Acid results in increased expression of SREBF1 protein] (PMID 39746502)
- Metformin inhibits the reaction [[Dietary Fats co-treated with Sucrose] results in decreased phosphorylation of STK11 protein] (PMID 39746502)
- Metformin inhibits the reaction [Oleic Acid results in decreased phosphorylation of STK11 protein] (PMID 39746502)
- dapagliflozin promotes the reaction [Metformin inhibits the reaction [[Streptozocin co-treated with Fructose] results in increased expression of and results in increased secretion of TGFB1 protein]] (PMID 30551545)
- Metformin inhibits the reaction [Blood Glucose results in increased expression of TGFB1 protein] (PMID 33021114)
- Metformin inhibits the reaction [[Dietary Fats co-treated with Sucrose] results in increased expression of TGFB1 mRNA] (PMID 39986364)
- Metformin inhibits the reaction [[Dietary Fats co-treated with Sucrose] results in increased expression of TGFB1 protein] (PMID 39986364)
- Metformin inhibits the reaction [[Streptozocin co-treated with Dietary Fats] results in increased expression of TGFB1 protein] (PMID 33021114)
- Metformin inhibits the reaction [[Streptozocin co-treated with Fructose] results in increased expression of and results in increased secretion of TGFB1 protein] (PMID 30551545)
- Metformin inhibits the reaction [[Streptozocin co-treated with Dietary Fats] results in increased expression of TH protein] (PMID 35085591)
- Metformin affects the reaction [Dehydroepiandrosterone results in increased expression of TLR4 protein] (PMID 27634381)
- Metformin inhibits the reaction [Dehydroepiandrosterone results in increased expression of TLR4 mRNA] (PMID 27634381)
- Metformin inhibits the reaction [Isoproterenol results in increased expression of TLR4 mRNA] (PMID 24842192)
- dapagliflozin promotes the reaction [Metformin inhibits the reaction [[Streptozocin co-treated with Fructose] results in increased expression of and results in increased secretion of TNF protein]] (PMID 30551545)
- [Metformin co-treated with Rosiglitazone co-treated with Valsartan co-treated with Ezetimibe] inhibits the reaction [[Methionine deficiency co-treated with Choline deficiency] results in increased expression of TNF protein] (PMID 16865780)
- [Metformin co-treated with Rosiglitazone co-treated with Valsartan] inhibits the reaction [[Methionine deficiency co-treated with Choline deficiency] results in increased expression of TNF protein] (PMID 16865780)
- [Metformin co-treated with Rosiglitazone] promotes the reaction [[Methionine deficiency co-treated with Choline deficiency] results in increased expression of TNF protein] (PMID 16865780)
- Metformin inhibits the reaction [Cadmium Chloride results in increased secretion of TNF protein] (PMID 38284084)
- Metformin inhibits the reaction [Chlorpyrifos results in increased expression of TNF protein] (PMID 35448458)
- Metformin inhibits the reaction [Dehydroepiandrosterone results in increased expression of TNF protein] (PMID 27634381)
- Metformin inhibits the reaction [[Dietary Fats co-treated with Sucrose] results in increased expression of TNF protein] (PMID 39986364)
- Metformin inhibits the reaction [Doxorubicin results in increased expression of TNF protein] (PMID 26818447)
- Metformin inhibits the reaction [Fructose results in increased expression of TNF protein] (PMID 25108154)
- Metformin inhibits the reaction [Isoproterenol results in increased expression of and results in increased secretion of TNF protein] (PMID 24842192)
- Metformin inhibits the reaction [Isoproterenol results in increased expression of TNF mRNA] (PMID 24842192)
- Metformin inhibits the reaction [Methamphetamine results in increased expression of TNF protein] (PMID 30742852)
- Metformin inhibits the reaction [[Methionine deficiency co-treated with Choline deficiency] results in increased expression of TNF protein] (PMID 16865780)
- Metformin inhibits the reaction [Palmitic Acid results in increased expression of TNF mRNA] (PMID 25108154)
- Metformin inhibits the reaction [[Streptozocin co-treated with Dietary Fats] results in increased expression of TNF protein] (PMID 35085591)
- Metformin inhibits the reaction [[Streptozocin co-treated with Fructose] results in increased expression of and results in increased secretion of TNF protein] (PMID 30551545)
- Metformin inhibits the reaction [Streptozocin results in increased expression of TNF mRNA] (PMID 21457706, 33639173)
- Metformin inhibits the reaction [Streptozocin results in increased expression of TNF protein] (PMID 33639173)
- Metformin promotes the reaction [[Dietary Fats co-treated with Streptozocin] inhibits the reaction [Ovalbumin results in increased expression of TNF protein]] (PMID 36547818)
- Metformin inhibits the reaction [[Dietary Fats co-treated with Sucrose] results in increased expression of TP53 mRNA] (PMID 39986364)
- Metformin inhibits the reaction [[Dietary Fats co-treated with Sucrose] results in increased expression of VCAM1 mRNA] (PMID 39986364)
- Metformin inhibits the reaction [[Streptozocin co-treated with Fructose] results in increased expression of VNN1 mRNA] (PMID 30551545)
- Metformin inhibits the reaction [Glucose results in increased expression of XBP1 mRNA] (PMID 34801538)

Effects on cell and tissue processes:
- Metformin inhibits the reaction [[[Fructose co-treated with Streptozocin] results in increased negative regulation of phosphatase activity] which results in decreased 5'-nucleotidase activity], in Testis (PMID 33823243)
- Metformin inhibits the reaction [[Dietary Fats co-treated with Sucrose] results in increased acetyl-CoA carboxylase activity], in Liver (PMID 39746502)
- Metformin inhibits the reaction [[[Dietary Fats co-treated with Sucrose] results in increased acetyl-CoA carboxylase activity] which results in increased expression of and results in increased activity of ACACA protein], in Liver (PMID 39746502)
- Metformin inhibits the reaction [[Desoxycorticosterone Acetate co-treated with Sodium Chloride, Dietary] results in decreased activation of protein kinase activity], in Heart (PMID 30290168)
- Metformin inhibits the reaction [[[Desoxycorticosterone Acetate co-treated with Sodium Chloride, Dietary] results in decreased activation of protein kinase activity] which results in decreased AMP-activated protein kinase activity], in Heart (PMID 30290168)
- Metformin inhibits the reaction [1-Methyl-3-isobutylxanthine results in increased adipose tissue development], in Bone Marrow Cells, Cells, Cultured (PMID 19594306)
- Metformin inhibits the reaction [Rosiglitazone results in increased adipose tissue development], in Bone Marrow Cells, Cells, Cultured (PMID 19594306)
- Metformin inhibits the reaction [Sodium Glutamate results in increased adipose tissue development], in Intra-Abdominal Fat (PMID 25497710)
- Metformin inhibits the reaction [Sodium Glutamate results in increased adipose tissue development], in Adipose Tissue, Epididymis (PMID 25497710)
- Metformin inhibits the reaction [Streptozocin results in increased alditol:NADP+ 1-oxidoreductase activity], in Lens, Crystalline (PMID 30958922)
- Metformin inhibits the reaction [[Dietary Fats co-treated with Streptozocin] results in increased alkaline phosphatase activity], in Serum (PMID 29614383)
- Metformin inhibits the reaction [[Dietary Fats co-treated with Sucrose] results in decreased AMP-activated protein kinase activity], in Liver (PMID 39746502)
- Metformin inhibits the reaction [[Dietary Fats results in decreased positive regulation of peptidyl-threonine phosphorylation] which results in increased AMP-activated protein kinase activity], in Kidney (PMID 27551045)
- Metformin inhibits the reaction [[Letrozole results in increased negative regulation of protein serine/threonine kinase activity] which results in decreased AMP-activated protein kinase activity], in Adipose Tissue (PMID 32298659)
- Metformin inhibits the reaction [[Letrozole results in increased negative regulation of protein serine/threonine kinase activity] which results in decreased AMP-activated protein kinase activity], in Ovary (PMID 32298659)
- [Metformin results in increased regulation of peptidyl-threonine phosphorylation] which results in increased AMP-activated protein kinase activity, in Liver, Hepatocytes, Cells, Cultured (PMID 31974165)
- Metformin inhibits the reaction [[[Fructose co-treated with Streptozocin] results in increased positive regulation of hydrolase activity] which results in increased amylase activity], in Testis (PMID 33823243)
- Metformin inhibits the reaction [Cadmium Chloride results in increased amylase secretion], in Blood, Serum (PMID 38284084)
- Metformin results in decreased angiogenesis, in Granulation Tissue (PMID 23653852)
- Metformin inhibits the reaction [Streptozocin results in increased apoptotic chromosome condensation], in Cerebral Cortex, Purkinje Cells (PMID 35414346)
- Metformin inhibits the reaction [Glucose results in increased apoptotic process], in Heart, Myoblasts, Cell Line (PMID 30144576)
- Metformin inhibits the reaction [Streptozocin results in increased apoptotic process], in Pancreas (PMID 24946264)
- Metformin results in increased apoptotic process, in Islets of Langerhans, Cells, Cultured (PMID 35199402)
- Metformin inhibits the reaction [[Streptozocin co-treated with Dietary Fats] results in increased astrocyte activation], in Paraventricular Hypothalamic Nucleus (PMID 35085591)
- Metformin inhibits the reaction [[Streptozocin co-treated with Dietary Fats] results in increased astrocyte activation], in Arcuate Nucleus of Hypothalamus (PMID 35085591)
- Metformin inhibits the reaction [Streptozocin results in decreased ATP hydrolysis activity], in Lens, Crystalline (PMID 30958922)
- Metformin affects ATP metabolic process, in Brain (PMID 35448458)
- [Metformin affects ATP metabolic process] which affects the abundance of Adenosine Triphosphate, in Brain (PMID 35448458)
- Metformin affects the reaction [[Chlorpyrifos affects ATP metabolic process] which affects the abundance of Adenosine Triphosphate], in Brain (PMID 35448458)
- Metformin inhibits the reaction [[Glucose results in increased autophagosome assembly] which results in increased autophagosome], in Embryo, Mammalian, Myocytes, Cardiac, Cell Line (PMID 34801538)
- Metformin inhibits the reaction [[[Streptozocin co-treated with Dietary Fats] affects autophagy] which results in decreased expression of ATG5 protein], in Liver (PMID 33021114)
- Metformin inhibits the reaction [[[Streptozocin co-treated with Dietary Fats] affects autophagy] which results in decreased expression of BECN1 protein], in Liver (PMID 33021114)
